Kinetic measurements of one enzymatic reaction
Enterococcus faecalis: Acting on the CH-OH group of donors (EC 1.1). Source: Two forms of NAD-dependent D-mandelate dehydrogenase in Enterococcus faecalis IAM 10071 (PMID 11823242).
  forward direction; pH 7.5, 30 °C; concentration(NADH) 0.0001 M, Vmax/Km(Phenylpyruvate) 0.6667 katal M^-1 g^-1, Km(Phenylpyruvate) 0.011 M, Vmax 0.007333 katal g^-1
  forward direction; pH 7.5, 30 °C; concentration(NADH) 0.0001 M, Vmax 0.005833 katal g^-1, Vmax/Km(Phenylpyruvate) 1.75 katal M^-1 g^-1, Km(Phenylpyruvate) 0.0034 M
Enterococcus faecalis: (R)-2-hydroxyacid dehydrogenase (EC 1.1.1.272). Source: A new family of D-2-hydroxyacid dehydrogenases that comprises D-mandelate dehydrogenases and 2-ketopantoate reductases (PMID 18391442).
  forward direction; rate law Michaelis-Menten; recombinant; pH 7.5, 30 °C; Vmax/Km(Phenylpyruvate) 1.55 katal M^-1 g^-1, Vmax 0.008833 mol s^-1 g^-1, Km(Phenylpyruvate) 0.0057 M
Homo sapiens: L-lactate dehydrogenase (EC 1.1.1.27).
  forward direction; pH 7.5, 25 °C; concentration(NADH) 0.001 M, concentration(Phenylpyruvate) 0.01 M, concentration(unknown compound) 4e-09 to 1e-08 M, kcat 2.5 s^-1
  forward direction; pH 7.5, 25 °C; concentration(unknown compound) 4e-09 to 1e-08 M, concentration(Phenylpyruvate) 0.01 M, kcat 5.833 s^-1, concentration(NADH) 0.001 M
Toxoplasma gondii: L-lactate dehydrogenase (EC 1.1.1.27). Source: The kinetic properties and sensitivities to inhibitors of lactate dehydrogenases (LDH1 and LDH2) from Toxoplasma gondii: comparisons with pLDH from Plasmodium falciparum (PMID 11704270).
  forward direction; tissue tachyzoite; recombinant; pH 7.5, 25 °C; concentration(NADH) 0.001 M, Km(Phenylpyruvate) 0.00069 M, kcat/Km(Phenylpyruvate) 7.167e+04 M^-1 s^-1, concentration(Phenylpyruvate) 0.01 M, kcat 50 s^-1
  forward direction; tissue bradyzoite; recombinant; pH 7.5, 25 °C; concentration(NADH) 0.001 M, Km(Phenylpyruvate) 0.0024 M, kcat 950 s^-1, kcat/Km(Phenylpyruvate) 4e+05 M^-1 s^-1, concentration(Phenylpyruvate) 0.01 M

Reaction: NADH + H+ + Phenylpyruvate <-> NAD+ + 2-Hydroxy-3-phenylpropanoic acid (SABIO-RK)
MetaNetX Reaction: MNXR151468
Rhea Reaction: 52689